Regulated entity: RAR
Type: protein family
Organism: Homo sapiens
Identifier: SIGNOR-PF45
Members: RARA, RARB, RARG

Curated causal relations that act on it:
1. RXR (protein family: RXRA, RXRB, RXRG) up-regulates the activity of RAR (protein family) by binding.
  Evidence (PMID 1310351; Homo sapiens): Cellular responsiveness to retinoic acid and its metabolites is conferred through two structurally and pharmacologically distinct families of receptors: the retinoic acid receptors (RAR) and the retinoid X receptors (RXR). Here we report that the transcriptional activity of RAR and RXR can be reciprocally modulated by direct interactions between the two proteins.
2. RXRA (Retinoic acid receptor RXR-alpha) up-regulates RAR (protein family) by binding.
  Evidence (PMID 1310351; Homo sapiens; inferred from 70% of family members): Here we report that the transcriptional activity of rar and rxr can be reciprocally modulated by direct interactions between the two proteins
3. RXRB (Retinoic acid receptor RXR-beta) up-regulates RAR (protein family) by binding.
  Evidence (PMID 1310351; Homo sapiens; inferred from 70% of family members): Here we report that the transcriptional activity of rar and rxr can be reciprocally modulated by direct interactions between the two proteins
4. THRA (Thyroid hormone receptor alpha) up-regulates RAR (protein family) by binding.
  Evidence (PMID 15650024; Homo sapiens; inferred from 70% of family members): We report that the retinoic acid receptors (rars), a distinct class of nuclear receptors, are also efficient heterodimer partners for trs.
5. 9-cis-retinoic acid (chemical) up-regulates the activity of RAR (protein family) by chemical activation.
  Evidence (PMID 18321241; Homo sapiens): Alitretinoin (9-cis-retinoic acid) is a unique panagonist retinoid, capable of binding to all six known retinoid receptors (RAR-alpha, -beta, -gamma, and RXR-alpha, -beta, -gamma).
6. all-trans-retinoic acid (small molecule) up-regulates the activity of RAR (protein family) by chemical activation.
  Evidence (PMID 17132853; Homo sapiens): The physiological effects of retinoic acids (RAs) are mediated by members of two families of nuclear receptors, the retinoic acid receptors (RARs) and the retinoid X receptors (RXRs), which are encoded by three distinct human genes, RXRalpha, RXRbeta, and RXRgamma.